2 reactions in ModelSEED biochemistry, ordered through shared intermediates.

1. rxn44862 | unnamed reaction | Glycerol-3-phosphate + Menaquinones <=> Glycerone-phosphate + Menaquinols
2. rxn45148 | unnamed reaction | 3 H+ [inside] + Nitrate [inside] + Menaquinols [inside] <=> H2O [inside] + 2 H+ [outside] + Nitrite [inside] + Menaquinones [inside]

Name of this MetaCyc pathway: nitrate reduction IX (dissimilatory)
Classes: Nitrate Reduction; Electron Transfer; Nitrogen Compound Metabolism; Anaerobic Respiration; ; Inorganic Nutrient Metabolism; Generation of Precursor Metabolite and Energy; Degradation/Utilization/Assimilation